Characterised fungal biosynthetic genes: herqueinone (FunBGCs)

Organism: Penicillium herquei NRRL 1040

Genes, in cluster order
- phnB (AMP46752.1): FAD-dependent monooxygenase PhnB

References: PMID 26978228